Abl2 (ABL proto-oncogene 2, non-receptor tyrosine kinase)
Mus musculus, PhosphoSitePlus kinase-substrate dataset

Notation: residue and position, then seven residues on each side, with modifiable residues in lower case

Substrates (4):
- Ptpn11 (protein tyrosine phosphatase, non-receptor type 11): Y279 ENKNKNRyKNILPFD in Y_phosphatase (in vivo, human kinase); Y63 IQNTGDyyDLyGGEK in SH2 (in vivo, human kinase); Y580 REDsARVyENVGLMQ (in vivo and in vitro, human kinase)
- Abl2 (ABL proto-oncogene 2, non-receptor tyrosine kinase): Y272 KCNKPTVyGVSPIHD (in vitro); Y439 RLMTGDTytAHAGAK in PK_Tyr_Ser-Thr (in vitro); Y568 SSSSVVPyLPrLPLL (in vitro); Y684 ENQPHKKyELTGNFS (in vitro)
- Rin1 (Ras and Rab interactor 1): Y35 KPstDPLyDTPDTRG (in vivo, human kinase)
- Cat (catalase): Y386 yRARVANyQRDGPMC in Catalase (in vivo, human kinase); Y231 NADGEAVyCkFHYkT in Catalase (in vivo, human kinase)
